ripk1l (ZFIN:ZDB-GENE-070705-132)
GO-CAM causal activity model. Organism: Danio rerio.

Annotated activities:
- ripk1l has protein binding [physical interaction: PMID 17372010]